EC 2.3.1.135: phosphatidylcholine-retinol O-acyltransferase (BRENDA) (part 4 of 4)
Reaction: phosphatidylcholine + retinol-[cellular-retinol-binding-protein] = 2-acylglycerophosphocholine + retinyl-ester-[cellular-retinol-binding-protein]

Names used:
- cf. EC 2.3.1.76; Bos taurus, Gallus gallus [Kaschula 2005, Muniz 2006]
- enzyme is the founder of a novel Cys-His enzyme family; Homo sapiens [Jahng 2003]
- 11-cis-acyl-CoA:retinol O-acyltransferase; Gallus gallus [Muniz 2006]
- lecithin retinol acyltransferase; Homo sapiens, Escherichia coli BL21, Mus musculus, Rattus norvegicus [Jahng 2003, Bok 2003, Sweeney 2007, Bussieres 2008, Ruiz 2010, Bussieres 2011, Kida 2011]
- lecithin-retinol acyltransferase; Homo sapiens, Mus musculus [Xue 2004, Batten 2004, Piantedosi 2005]
- lecithin/retinol acyltransferase; Homo sapiens [Amann 2012]
- lecithin: retinol acyltransferase; Rattus norvegicus, Mus musculus, Homo sapiens [Hoegberg 2003, Liu 2008, Kim 2008, Nagatsuma 2009]
- lecithin:retinol acyl transferase; Mus musculus, Bos taurus [Jin 2007]
- lecithin:retinol acyltransferase; Homo sapiens, Bos taurus, Mus musculus [Zhan 2003, Trevino 2005, Kaschula 2005, Zolfaghari 2004, Sheren-Manoff 2006, O'Byrne 2005, Golczak 2005, Moise 2007, Cai 2009, Jiang 2012, Bussieres 2011, Amengual 2012, Bussieres 2012, Horchani 2014]
- LRAT; Homo sapiens, Rattus norvegicus, Bos taurus, Mus musculus, Escherichia coli BL21 [Jahng 2003, Bok 2003, Xue 2004, Hoegberg 2003, Zhan 2003, Trevino 2005, Kaschula 2005, Zolfaghari 2004, Batten 2004, Sheren-Manoff 2006, Piantedosi 2005, O'Byrne 2005, Golczak 2005, Moise 2007, Jin 2007, Sweeney 2007, Liu 2008, Bussieres 2008, Cai 2009, Kim 2008, Nagatsuma 2009, Amann 2012, Jiang 2012, Ruiz 2010, Bussieres 2011]
- LRAT; further papers [Amengual 2012, Bussieres 2012, Kida 2011, Golczak 2015, Chelstowska 2017]
- retinyl-ester synthase; Bos taurus [Kaschula 2005]

References:
[Jahng 2003] Jahng, W.J.; Xue, L.; Rando, R.R. Lecithin retinol acyltransferase is a founder member of a novel family of enzymes (2003), Biochemistry, 42, 12805-12812.
[Bok 2003] Bok, D.; Ruiz, A.; Yaron, O.; Jahng, W.J.; Ray, A.; Xue, L.; Rando, R.R. Purification and characterization of a transmembrane domain-deleted form of lecithin retinol acyltransferase (2003), Biochemistry, 42, 6090-6098.
[Xue 2004] Xue, L.; Rando, R.R. Roles of cysteine 161 and tyrosine 154 in the lecithin-retinol acyltransferase mechanism (2004), Biochemistry, 43, 6120-6126.
[Hoegberg 2003] Hoegberg, P.; Schmidt, C.K.; Nau, H.; Catharine Ross, A.; Zolfaghari, R.; Fletcher, N.; Trossvik, C.; Nilsson, C.B.; Hakansson, H. 2,3,7,8-Tetrachlorodibenzo-p-dioxin induces lecithin: retinol acyltransferase transcription in the rat kidney (2003), Chem. Biol. Interact., 145, 1-16.
[Zhan 2003] Zhan, H.C.; Gudas, L.J.; Bok, D.; Rando, R.; Nanus, D.M.; Tickoo, S.K. Differential expression of the enzyme that esterifies retinol, lecithin:retinol acyltransferase, in subtypes of human renal cancer and normal kidney (2003), Clin. Cancer Res., 9, 4897-4905.
[Trevino 2005] Trevino, S.G.; Schuschereba, S.T.; Bowman, P.D.; Tsin, A. Lecithin:retinol acyltransferase in ARPE-19 (2005), Exp. Eye Res., 80, 897-900.
[Kaschula 2005] Kaschula, C.H.; Jin, M.H.; Desmond-Smith, N.S.; Travis, G.H. Acyl CoA:retinol acyltransferase (ARAT) activity is present in bovine retinal pigment epithelium (2005), Exp. Eye Res., 82, 111-121.
[Zolfaghari 2004] Zolfaghari, R.; Ross, A.C. Cloning, gene organization and identification of an alternative splicing process in lecithin:retinol acyltransferase cDNA from human liver (2004), Gene, 341, 181-188.
[Batten 2004] Batten, M.L.; Imanishi, Y.; Maeda, T.; Tu, D.C.; Moise, A.R.; Bronson, D.; Possin, D.; Van Gelder, R.N.; Baehr, W.; Palczewski, K. Lecithin-retinol acyltransferase is essential for accumulation of all-trans-retinyl esters in the eye and in the liver (2004), J. Biol. Chem., 279, 10422-10432.
[Muniz 2006] Muniz, A.; Villazana-Espinoza, E.T.; Thackeray, B.; Tsin, A.T. 11-cis-Acyl-CoA:retinol O-acyltransferase activity in the primary culture of chicken Muller cells (2006), Biochemistry, 45, 12265-12273.
[Sheren-Manoff 2006] Sheren-Manoff, M.; Shin, S.J.; Su, D.; Bok, D.; Rando, R.R.; Gudas, L.J. Reduced lecithin:retinol acyltransferase expression in human breast cancer (2006), Int. J. Oncol., 29, 1193-1199.
[Piantedosi 2005] Piantedosi, R.; Ghyselinck, N.; Blaner, W.S.; Vogel, S. Cellular retinol-binding protein type III is needed for retinoid incorporation into milk (2005), J. Biol. Chem., 280, 24286-24292.
[O'Byrne 2005] O'Byrne, S.M.; Wongsiriroj, N.; Libien, J.; Vogel, S.; Goldberg, I.J.; Baehr, W.; Palczewski, K.; Blaner, W.S. Retinoid absorption and storage is impaired in mice lacking lecithin:retinol acyltransferase (LRAT) (2005), J. Biol. Chem., 280, 35647-35657.
[Golczak 2005] Golczak, M.; Imanishi, Y.; Kuksa, V.; Maeda, T.; Kubota, R.; Palczewski, K. Lecithin:retinol acyltransferase is responsible for amidation of retinylamine, a potent inhibitor of the retinoid cycle (2005), J. Biol. Chem., 280, 42263-42273.
[Moise 2007] Moise, A.R.; Golczak, M.; Imanishi, Y.; Palczewski, K. Topology and membrane association of lecithin: retinol acyltransferase (2007), J. Biol. Chem., 282, 2081-2090.
[Jin 2007] Jin, M.; Yuan, Q.; Li, S.; Travis, G.H. Role of LRAT on the retinoid isomerase activity and membrane association of Rpe65 (2007), J. Biol. Chem., 282, 20915-20924.
[Sweeney 2007] Sweeney, M.O.; McGee, T.L.; Berson, E.L.; Dryja, T.P. Low prevalence of lecithin retinol acyltransferase mutations in patients with Leber congenital amaurosis and autosomal recessive retinitis pigmentosa (2007), Mol. Vis., 13, 588-593.
[Liu 2008] Liu, L.; Tang, X.H.; Gudas, L.J. Homeostasis of retinol in lecithin: retinol acyltransferase gene knockout mice fed a high retinol diet (2008), Biochem. Pharmacol., 75, 2316-2324.
[Bussieres 2008] Bussieres, S.; Buffeteau, T.; Desbat, B.; Breton, R.; Salesse, C. Secondary structure of a truncated form of lecithin retinol acyltransferase in solution and evidence for its binding and hydrolytic action in monolayers (2008), Biochim. Biophys. Acta, 1778, 1324-1334.
[Cai 2009] Cai, K.; Gudas, L.J. Retinoic acid receptors and GATA transcription factors activate the transcription of the human lecithin:retinol acyltransferase gene (2009), Int. J. Biochem. Cell Biol., 41, 546-553.
[Kim 2008] Kim, Y.K.; Wassef, L.; Hamberger, L.; Piantedosi, R.; Palczewski, K.; Blaner, W.S.; Quadro, L. Retinyl ester formation by lecithin: retinol acyltransferase is a key regulator of retinoid homeostasis in mouse embryogenesis (2008), J. Biol. Chem., 283, 5611-5621.
[Nagatsuma 2009] Nagatsuma, K.; Hayashi, Y.; Hano, H.; Sagara, H.; Murakami, K.; Saito, M.; Masaki, T.; Lu, T.; Tanaka, M.; Enzan, H.; Aizawa, Y.; Tajiri, H.; Matsuura, T. Lecithin: retinol acyltransferase protein is distributed in both hepatic stellate cells and endothelial cells of normal rodent and human liver (2009), Liver Int., 29, 47-54.
[Amann 2012] Amann, P.M.; Luo, C.; Owen, R.W.; Hofmann, C.; Freudenberger, M.; Schadendorf, D.; Eichmueller, S.B.; Bazhin, A.V. Vitamin A metabolism in benign and malignant melanocytic skin cells: importance of lecithin/retinol acyltransferase and RPE65 (2012), J. Cell. Physiol., 227, 718-728.
[Jiang 2012] Jiang, W.; Napoli, J.L. Reorganization of cellular retinol-binding protein type 1 and lecithin:retinol acyltransferase during retinyl ester biosynthesis (2012), Biochim. Biophys. Acta, 1820, 859-869.
[Ruiz 2010] Ruiz, A.; Bok, D. Focus on molecules: lecithin retinol acyltransferase (2010), Exp. Eye Res., 90, 186-187.
[Bussieres 2011] Bussieres, S.; Cantin, L.; Salesse, C. Lecithin retinol acyltransferase and its S175R mutant have a similar secondary structure content and maximum insertion pressure but different enzyme activities (2011), Exp. Eye Res., 93, 778-781.
[Amengual 2012] Amengual, J.; Golczak, M.; Palczewski, K.; von Lintig, J. Lecithin:retinol acyltransferase is critical for cellular uptake of vitamin A from serum retinol-binding protein (2012), J. Biol. Chem., 287, 24216-24227.
[Bussieres 2012] Bussieres, S.; Cantin, L.; Desbat, B.; Salesse, C. Binding of a truncated form of lecithin:retinol acyltransferase and its N- and C-terminal peptides to lipid monolayers (2012), Langmuir, 28, 3516-3523.
[Kida 2011] Kida, Y.; Xia, Z.; Zheng, S.; Mordwinkin, N.M.; Louie, S.G.; Zheng, S.G.; Feng, M.; Shi, H.; Duan, Z.; Han, Y.P. Interleukin-1 as an injury signal mobilizes retinyl esters in hepatic stellate cells through down regulation of lecithin retinol acyltransferase (2011), PLoS ONE, 6, e26644.
[Horchani 2014] Horchani, H.; Bussières, S.; Cantin, L.; Lhor, M.; Laliberté-Gemme, J.S.; Breton, R.; Salesse C. Enzymatic activity of lecithin:retinol acyltransferase: a thermostable and highly active enzyme with a likely mode of interfacial activation (2014), Biochim. Biophys. Acta, 1844, 1128-1836.
[Golczak 2015] Golczak, M.; Sears, A.E.; Kiser, P.D.; Palczewski, K. LRAT-specific domain facilitates vitamin A metabolism by domain swapping in HRASLS3 (2015), Nat. Chem. Biol., 11, 26-32.
[Chelstowska 2017] Chelstowska, S.; Widjaja-Adhi, M.A.K.; Silvaroli, J.A.; Golczak, M. Impact of LCA-associated E14L LRAT mutation on protein stability and retinoid homeostasis (2017), Biochemistry, 56, 4489-4499 .